Organism: Crocosphaera subtropica (strain ATCC 51142 / BH68) (Cyanothece sp. (strain ATCC 51142))

Member: Glucose-1-phosphate adenylyltransferase, gene glgC (cce_0987), UniProt B1WT08, EC 2.7.7.27
  alpha-D-glucose 1-phosphate + ATP + H(+) = ADP-alpha-D-glucose + diphosphate [RHEA:12120]
  Function: Involved in the biosynthesis of ADP-glucose, a building block required for the elongation reactions to produce glycogen. Catalyzes the reaction between ATP and alpha-D-glucose 1-phosphate (G1P) to produce pyrophosphate and ADP-Glc.
  Evidence for the pathway: by sequence model

Pathway: glycogen biosynthesis (glycan biosynthesis) in Crocosphaera subtropica (strain ATCC 51142 / BH68) (Cyanothece sp. (strain ATCC 51142)).
